Enzyme: D-ribitol-5-phosphate cytidylyltransferase
EC 2.7.7.40
Class: Transferases > Transferring phosphorus-containing groups > Nucleotidyltransferases
Systematic name: CTP:D-ribitol-5-phosphate cytidylyltransferase
Also called: CDP ribitol pyrophosphorylase; cytidine diphosphate ribitol pyrophosphorylase; ribitol 5-phosphate cytidylyltransferase; cytidine diphosphoribitol pyrophosphorylase

Reaction:
* CTP + D-ribitol 5-phosphate = diphosphate + CDP-ribitol

Reactions in KEGG:
* CTP + D-Ribitol 5-phosphate <=> Diphosphate + CDP-ribitol (R02921)

Substrates:
* CTP; D-ribitol 5-phosphate

Products:
* diphosphate; CDP-ribitol

Pathways:
* Pentose and glucuronate interconversions (map00040)
* Mannose type O-glycan biosynthesis (map00515)
* Metabolic pathways (map01100)

Orthologs:
* ribitol-5-phosphate 2-dehydrogenase (NADP+) / D-ribitol-5-phosphate cytidylyltransferase (bcs1, K21681)
* D-ribitol-5-phosphate cytidylyltransferase (tarI, K21030)
* D-ribitol-5-phosphate cytidylyltransferase (ISPD, K21031): human CRPPA

History:
* EC 2.7.7.40 created 1972

References:
* SHAW DR. Pyrophosphorolysis and enzymic synthesis of cytidine diphosphate glycerol and cytidine diphosphate ribitol. Biochem J 82:297-312 (1962) PMID:13911452
